Curated chemical-gene interactions, Comparative Toxicogenomics Database
Organism: Mus musculus

Effects on cell and tissue processes:
- the compound results in decreased sulfotransferase activity, in Liver (PMID 28356238)

Compound: SCAOP (MeSH C028397)
